MNXR199964: reaction in the MetaNetX namespace

Reaction: 2,3-dihydroxybenzoyl-[MxcF aryl-carrier protein] (MNXM1562606) + N6-(2,3-dihydsroxybenzoyl)-L-lysyl-[MxcG non-ribosomal peptide synthase] (MNXM1563003) = a holo-[MxcF aryl-carrier protein] (MNXM1563000) + N1,N6-(di-2,3-dihydroxybenzoyl)-L-lysyl-[MxcG non-ribosomal peptide synthase] (MNXM1563006) + H(+) (MNXM1)
Mass and charge balanced.

The same reaction in each source database:
- MetaCyc RXN-23312: 2,3-dihydroxybenzoyl-[MxcF aryl-carrier protein] + N6-(2,3-dihydsroxybenzoyl)-L-lysyl-[MxcG non-ribosomal peptide synthase] => N1,N6-(di-2,3-dihydroxybenzoyl)-L-lysyl-[MxcG non-ribosomal peptide synthase] + a holo-[MxcF aryl-carrier protein] + H+
